Transport systems of one family in the Transporter Classification Database (Holins).

Holin
  Example: Holin of Neisseria gonorrhoeae [Proteobacteria]
  Protein: Q5F9B1 - Putative uncharacterized protein - Neisseria gonorrhoeae (strain ATCC 700825 / FA 1090) - 1 TMS

Holin
  Example: Holin of Neisseria meningitidis [Proteobacteria]
  Protein: J8YJS9 - Putative phage associated protein - Neisseria meningitidis NM3081 - 1 TMS

Putative holin of 63 aas and 1 TMS.
  Example: Putative holin of Calditerricola satsumensis
  Protein: WP_054672879 - WP_054672879.1 hypothetical protein - Calditerricola satsumensis - 1 TMS

Putative holin of 80 aas and 1 TMS.
  Example: Putative holin of Saccharomonospora cyanea
  Protein: WP_005454993 - WP_005454993.1 hypothetical protein - Saccharomonospora cyanea - 1 TMS

Putative holin of 64 aas and 1 TMS.
  Example: Putative holin of Mycobacterium avium
  Protein: X8BD86 - Uncharacterized protein - Mycobacterium avium subsp. avium 2285 (R) - 1 TMS

Putative holin of 77 aas and 1 TMS
  Example: Putative holin of Rhodococcus fascians
  Protein: WP_032394557 - WP_032394557.1 MULTISPECIES: hypothetical protein - Rhodococcus - 1 TMS

Putative holin of 77 aas and 1 TMS
  Example: Putative holin of Corynebacterium ulceribovis
  Protein: WP_018024487 - WP_018024487.1 hypothetical protein - Corynebacterium ulceribovis - 1 TMS

The entry described above is The Neisserial Phage-associated Holin (NP-Holin) Family (TC 1.E.22).